Organism: Homo sapiens

Regulation collected from pathway and interaction resources:
1. AR (Androgen receptor) regulates transcription of [this gene product] [HTRIdb; PMID 20610535]

Target: C3orf49
Identifier: Q96BT1
Protein name: Putative uncharacterized protein C3orf49